IPW (Homo sapiens): relations recorded in Comparative Toxicogenomics Database
Gene-to-gene relations here were derived automatically, often by joining two papers through a shared chemical. They need not mean that one gene acts on the other.

IPW has its expression controlled by NOG [PMID 27188386].
IPW has its state changed by AQP7 [PMID 11972053, 32406909]; AQP9 [PMID 11972053, 19341753, 32406909]; AS3MT [PMID 28537708, 32406909]; CTSL [PMID 23968587, 32406909]; GSTO1 [PMID 16930657, 32406909]; PNP [PMID 12928150, 19248796, 32406909]; SLCO1B1 [PMID 16479312, 32406909].
IPW is affected by Arsenic [PMID 25304211]; arsenite(3-) [PMID 32406909]; benzo[a]pyrene [PMID 27901495]; bisphenol A [PMID 31601247]; bortezomib [PMID 20977926]; cisplatin [PMID 27392435]; cyclosporin A [PMID 27989131]; dorsomorphin [PMID 27188386]; entinostat [PMID 27188386]; ethanol [PMID 28986285]; fulvestrant [PMID 31601247]; mercury dibromide [PMID 27188386]; nickel atom [PMID 25583101]; panobinostat [PMID 27188386]; phenylmercury acetate [PMID 27188386]; rotenone [PMID 29955902]; sodium arsenite [PMID 17879257, 29301061]; trichostatin A [PMID 24935251, 27188386]; valproic acid [PMID 24383497, 24935251, 25979313, 27188386, 29154799].
IPW is in a complex with G3BP1.